RHEA:18129: 2-oxoaldehyde dehydrogenase (NADP(+))

Enzyme classification: EC 1.2.1.49, 2-oxoaldehyde dehydrogenase (NADP(+))
Equation: 2-oxoaldehyde + NADP(+) + H2O = a 2-oxocarboxylate + NADPH + 2 H(+)
Left side:
- 2-oxoaldehyde [2-oxo aldehyde]: CHEBI:27659; formula C2HO2R, charge 0; SMILES *C(=O)C=O
- NADP(+) [NADP(3−)]: CHEBI:58349; formula C21H25N7O17P3, charge -3; SMILES NC(=O)c1ccc[n+]([C@@H]2O[C@H](COP(=O)([O-])OP(=O)([O-])OC[C@H]3O[C@@H](n4cnc5c(N)ncnc54)[C@H](OP(=O)([O-])[O-])[C@@H]3O)[C@@H](O)[C@H]2O)c1
- H2O [water]: CHEBI:15377; formula H2O, charge 0; SMILES O
Right side:
- a 2-oxocarboxylate [2-oxo monocarboxylic acid anion]: CHEBI:35179; formula C2O3R, charge -1; SMILES [1*]C(=O)C(=O)[O-]
- NADPH [NADPH(4−)]: CHEBI:57783; formula C21H26N7O17P3, charge -4; SMILES NC(=O)C1=CN([C@@H]2O[C@H](COP(=O)([O-])OP(=O)([O-])OC[C@H]3O[C@@H](n4cnc5c(N)ncnc54)[C@H](OP(=O)([O-])[O-])[C@@H]3O)[C@@H](O)[C@H]2O)C=CC1
- 2 x H(+) [hydron]: CHEBI:15378; formula H, charge 1; SMILES [H+]
Reaction SMILES (left to right): *C(=O)C([H])=O.NC(=O)C1=CC=C[N+]([C@@H]2O[C@H](COP(=O)([O-])OP(=O)([O-])OC[C@H]3O[C@@H](N4C=NC5=C4N=CN=C5N)[C@H](OP(=O)([O-])[O-])[C@@H]3O)[C@@H](O)[C@H]2O)=C1.[H]O[H]>>[1*]C(=O)C(=O)[O-].NC(=O)C1=CN([C@@H]2O[C@H](COP(=O)([O-])OP(=O)([O-])OC[C@H]3O[C@@H](N4C=NC5=C4N=CN=C5N)[C@H](OP(=O)([O-])[O-])[C@@H]3O)[C@@H](O)[C@H]2O)C=CC1.[H+].[H+]
Status: approved, chemically balanced.
Gene Ontology function: GO:0047552 2-oxoaldehyde dehydrogenase (NADP+) activity
Cross-references: MetaCyc 2-OXOALDEHYDE-DEHYDROGENASE-NADP%2b-RXN; KEGG R01338
Specific form of: an aldehyde + NADP(+) + H2O = a carboxylate + NADPH + 2 H(+) (RHEA:11888)

Literature: PMID:7107625, PMID:7107626
